Curated chemical-gene interactions, Comparative Toxicogenomics Database
Organism: Ovis aries

Interactions in context:
- the compound binds to and results in decreased activity of PTGS1 protein (PMID 32738413)

Compound: 2-methoxy-6-undecyl-1,4-benzoquinone (MeSH C000594525)
